Blocks of iNOS-blocking signaling pathways
Signals for the induction of nitric oxide synthase in astrocytes. Ramendra N. Saha, et al. Neurochem Int. ;49(2):154-163. PMC1963413, F2

Blocks of iNOS-blocking signaling pathways. The central idea of blocking iNOS transactivation involves interfering with activation of transcription factors. (A) Blocking of JAK-STAT pathway. SHP-1 and SHP-2 can block recruitment of JAK to the receptor tyrosine kinase and thus prevent activation of the JAK-STAT pathway. This scheme is utilized by Curcumin {diferuloylmethane,1,7-bis(4-hydroxy-3-methoxyphenyl)-1,6-heptadiene-3,5-dione} and PPARγ ligands, as they can activate SHP. PPARγ ligands can also upregulate SOCS expression, which subsequently blocks recruitment of JAK to the RTK. PPARγ ligands furthermore, block activation of NF-κB. (B) Dampening by cAMP. Presence of excess cAMP in astrocytes blocks activation of p38-MAPK thereby attenuating signals downstream of it. It also binds with PKA and subsequently activates it, which then somehow blocks activation of NF-κB.
